baicalein 5,6,7-trimethyl ether
Homo sapiens, Comparative Toxicogenomics Database, MeSH C497523

Interactions in context:
- [baicalein 5,6,7-trimethyl ether co-treated with Epirubicin] results in increased expression of ATG7 mRNA (PMID 38040128)
- [baicalein 5,6,7-trimethyl ether co-treated with Epirubicin] results in increased expression of BAX protein (PMID 38040128)
- [baicalein 5,6,7-trimethyl ether co-treated with Epirubicin] results in increased expression of BECN1 protein (PMID 38040128)
- [baicalein 5,6,7-trimethyl ether co-treated with Epirubicin] results in decreased expression of TGFB1 mRNA (PMID 38040128)

Effects on cell and tissue processes:
- [baicalein 5,6,7-trimethyl ether co-treated with Epirubicin] results in increased positive regulation of apoptotic DNA fragmentation, in Hep G2 Cells (PMID 38040128)
